Reaction: melibiitol galactohydrolase
KEGG reaction R02926

Equation:
Melibiitol + H2O <=> D-Sorbitol + D-Galactose

Compounds:
- H2O (C00001, H2O)
- D-Galactose (C00124, C6H12O6)
- D-Sorbitol (C00794, C6H14O6)
- Melibiitol (C05399, C12H24O11)

Substrate-product pairs:
- D-Sorbitol / Melibiitol (RC00059)
- D-Galactose / Melibiitol (RC00451)

Pathways:
- Galactose metabolism (map00052)

Enzymes:
- alpha-galactosidase (EC 3.2.1.22)

Orthologs:
- alpha-galactosidase (GLA, K01189): human GLA
- alpha-galactosidase (melA, K07406): E. coli melA
- alpha-galactosidase (galA, rafA, K07407): Arabidopsis AT3G56310, AGAL2, AGAL1
